Complex: Signal recognition particle receptor complex
Organism: Saccharomyces cerevisiae S288C
Complex Portal accession: CPX-780
Also called: signal recognition particle receptor complex; SR complex; SR; SRPR; SRP receptor; docking protein complex; docking protein
Assembly: Heterodimer

Mediates the co-translational targeting of membrane and secretory proteins. The signal recognition particle (SRP) binds to 9-12 large hydrophobic residues that constitute the signal sequences of nascent proteins as they emerge from the exit tunnel of the ribosome. The resulting targeting complex, composed of the SRP and the ribosome-nascent chain complex, then docks with the Signal recognition particle receptor. This interaction catalyzes the GTP-dependent transfer of the nascent chain from SRP to the protein translocation apparatus in the ER membrane. Following GTP hydrolysis, the complex dissociates.

Properties: Transmembrane complex, both subunits of which contain GTPase domains. The dimerization of the eukaryotic SRP receptor may be regulated by the GTP/GDP switch cycle of SRP102.

Gene Ontology: membrane (GO:0016020); SRP-dependent cotranslational protein targeting to membrane, signal sequence recognition (GO:0006617); signal recognition particle binding (GO:0005047); signal recognition particle receptor complex (GO:0005785); GTPase activity (GO:0003924)

Components:
- GTP (CHEBI:15996), 1 copy
- SRP101 (Signal recognition particle receptor subunit alpha homolog, UniProt P32916), 1 copy
- SRP102 (Signal recognition particle receptor subunit beta, UniProt P36057), 1 copy

PDB structures: 1NRJ
Evidence: physical interaction evidence used in manual assertion (ECO:0000353); intact:EBI-1035919
References: PMID 15837181, PMID 15718142